Ligand: CCHa1
Organism: Drosophila melanogaster
Protein name: Neuropeptide CCHamide-1

Receptors in cell-cell communication lists:
CCHa1-R (Neuropeptide CCHamide-1 receptor): listed by FlyPhoneDB2; other; high rank; annotation